MNXR129890: reaction in the MetaNetX namespace

Reaction: L-alanine (MNXM1105732) + L-alanylglycine (MNXM1368447) = Ala-Ala-Gly (MNXM729459) + H2O (WATER)
Mass and charge balanced.
Compounds:
- L-alanine (MNXM1105732; chebi:57972), C3H7NO2, charge 0, SMILES C[C@H]([NH3+])C(=O)[O-]
- L-alanylglycine (MNXM1368447; chebi:73786), C5H10N2O3, charge 0, SMILES C[C@H]([NH3+])C(=O)NCC(=O)[O-]
- Ala-Ala-Gly (MNXM729459; sabiorkM:25731), C8H15N3O4, charge 0, SMILES CC(N)C(O)=NC(C)C(O)=NCC(=O)O
- H2O (WATER; mnx:WATER), H2O, charge 0, SMILES [H]O[H]
EC numbers: 3.4.11

The same reaction in each source database:
- SABIO-RK 10624: H2O + Ala-Ala-Gly = L-Alanine + L-Alanylglycine
